Candidate Homo sapiens genes, from OCR of the figure and alias matching: PFKL, PFKM, PFKP, PAM, LRIT1, SHCBP1, CARD16, ATP8A2, RORC, ERG, TRV-AAC1-4, PDP1, DLAT, DLD, PDHA1, PDHA2, PDHB, PDHX, LDHA, LDHB, LDHC, MAT1A, GSC, TSHZ1, SMR3B, SCPEP1, CDKN2A, CDKN2D, F9, REG1A, IL23A, H3P13

Caption: Impacts of viral infection on plant metabolic pathways. This diagram illustrates the interplay between plant metabolism and viral infections, focusing on primary and secondary metabolic pathways and their alterations in response to viral infection. The relationships between metabolic pathways and their respective viral effects or defence mechanisms are highlighted. BCAAs, branched‐chain amino acids; BMV, brome mosaic virus; CCYV, cucurbit chlorotic yellows virus; CLCuMV, cotton leaf curl Multan virus; CMV, cucumber mosaic virus; DAG, diacylglycerol; DHAP, dihydroxyacetone phosphate; F1,6BP, fructose‐1,6‐bisphosphate; FA, fatty acid; Farnesyl‐PP, farnesyl pyrophosphate; G3P, glyceraldehyde‐3‐phosphate; G6P, glucose‐6‐phosphate; GABA, γ‐aminobutyric acid; GRBV, grapevine red blotch virus; HK, hexokinase; LDH, lactate dehydrogenase; mETC, mitochondrial electron transport chain; OAA, oxaloacetate; PAL, phenylalanine ammonia‐lyase; PDH, pyruvate dehydrogenase; PFK, phosphofructokinase; PK, pyruvate kinase; PMV, poppy mosaic virus; PRSV, papaya ringspot virus. PVY, potato virus Y; PWV, passionfruit woodiness virus; RBSDV, rice black‐streaked dwarf virus; RDV, rice dwarf virus; ROS, reactive oxygen species; SAM, S‐adenosyl methionine; SSAMS, S‐adenosyl‐l‐methionine synthetase; SCMV, sugarcane mosaic virus; TBSV, tomato bushy stunt virus; TCA, tricarboxylic acid; TCV, turnip crinkle virus; TMV, tobacco mosaic virus; TRV, tobacco rattle virus; Unsaturated FA, unsaturated fatty acids; ZYMV, zucchini yellow mosaic virus
Paper: Reprogrammed Plant Metabolism During Viral Infections: Mechanisms, Pathways and Implications. Tong Jiang, et al. Mol Plant Pathol. 2025 Feb;26(2). PMC11839395, F1
Pathway figure: Impacts of viral infection on plant metabolic pathways
